MNXR200503: reaction in the MetaNetX namespace

Reaction: FAD (MNXM1364149) + 5'-phospho-ribonucleotide-[tRNAHis] (MNXM727580) = a 5'-FAD-capped-[RNA] (MNXM1562655) + 2 H(+) (MNXM1) + H2O (WATER)
Mass and charge balanced.
Compounds:
- FAD (MNXM1364149; chebi:57692), C27H33N9O15P2, charge 0, SMILES CC1=CC2=C(C=C1C)N(C[C@H](O)[C@H](O)[C@H](O)COP(=O)(O)OP(=O)(O)OC[C@H]1O[C@@H](N3C=NC4=C3N=CN=C4N)[C@H](O)[C@@H]1O)C1=NC(=O)NC(=O)C1=N2
- 5'-phospho-ribonucleotide-[tRNAHis] (MNXM727580; metacycM:p-his-tRNAS), C5H7O10P2*2, charge -3, SMILES [*]OP(=O)([O-])O[C@H]1[C@@H](O)[C@H]([*])O[C@@H]1COP(=O)([O-])[O-]
- a 5'-FAD-capped-[RNA] (MNXM1562655; metacycM:5-prime-FAD-capped-RNA), C32H36N9O24P4*2, charge -5, SMILES [*]OP(=O)([O-])O[C@H]1[C@@H](O)[C@H]([*])O[C@@H]1COP(=O)([O-])O[C@H]1[C@@H](O)[C@H](N2C=NC3=C2N=CN=C3N)O[C@@H]1COP(=O)([O-])OP(=O)([O-])OC[C@@H](O)[C@@H](O)[C@@H](O)CN1C2=CC(C)=C(C)C=C2N=C2C(=O)[N-]C(=O)N=C21
- H(+) (MNXM1; mnx:PROTON), H, charge 1, SMILES [H+]
- H2O (WATER; mnx:WATER), H2O, charge 0, SMILES [H]O[H]

The same reaction in each source database:
- MetaCyc RXN-24047: a 5'-FAD-capped-[RNA] + H2O => a 5'-phospho-ribonucleoside-[RNA] + FAD + H+
